hps5 (ZFIN:ZDB-GENE-070410-80)
Organism: Danio rerio
Type: Gene Ontology causal activity model

Annotated activities:
- hps5 acts causally upstream of or within pigmentation [mutant phenotype: PMID 23893484]
- hps5 acts causally upstream of or within developmental pigmentation [mutant phenotype: PMID 9007234]
- hps5 acts causally upstream of or within notochord development [mutant phenotype: PMID 9007234]
- hps5 acts causally upstream of or within regulation of eye pigmentation [mutant phenotype: PMID 23893484]
- hps5 has protein binding; input hps6 [physical interaction: PMID 23893484]
- hps5 has protein binding; input hps3 [physical interaction: PMID 23893484]